ADCY9 (adenylate cyclase 9)
Signalling relations curated in SPIKE. Organism: Homo sapiens.

- Member of: ADCY (family); Adenylate cyclase [plasma membrane] (family)